Organism: Saccharomyces cerevisiae S288C
EC: 1.8.1.4
Location: Mitochondrion matrix
General function: Involved in oxidoreductase activity
Specific function: Lipoamide dehydrogenase is a component of the alpha- ketoacid dehydrogenase complexes. This includes the pyruvate dehydrogenase complex, which catalyzes the overall conversion of pyruvate to acetyl-CoA and CO(2). Acts also as component of the glycine cleavage system (glycine decarboxylase complex), which catalyzes the degradation of glycine

## Pathways
Pyruvate metabolism (PW002447); Citrate cycle (TCA cycle) (ec00020); Glycine, serine and threonine metabolism (ec00260); Glycolysis / Gluconeogenesis (ec00010); Pyruvate metabolism (ec00620); Valine, leucine and isoleucine degradation (ec00280)

## Metabolites
Glycine; Coenzyme A; NAD; NADH; Oxoglutaric acid; Pyruvic acid; Acetyl-CoA; NAD(+); Ammonium; 5,6,7,8-Tetrahydrofolic acid; Succinyl-CoA; S(8)-aminomethyldihydrolipoamide; lipoamide; S(8)-succinyldihydrolipoamide; (6R)-5,10-methylenetetrahydrofolic acid; hydron; Dihydrolipoamide; Carbon dioxide

## Gene Ontology
Component: intracellular part; cytoplasm; cell part
Function: binding; nucleoside binding; purine nucleoside binding; adenyl nucleotide binding; FAD or FADH2 binding; oxidoreductase activity; oxidoreductase activity, acting on NADH or NADPH; oxidoreductase activity, acting on a sulfur group of donors, NAD or NADP as acceptor; dihydrolipoyl dehydrogenase activity; catalytic activity
Process: oxidation reduction; cellular process; cellular homeostasis; cell redox homeostasis; metabolic process

## References
PMID 3279419, PMID 3058861, PMID 7670463, PMID 7498764, PMID 14562106, PMID 9538259

Protein: Dihydrolipoyl dehydrogenase, mitochondrial (LPD1, YFL018C, UniProt P09624); also called Dihydrolipoamide dehydrogenase, Glycine decarboxylase complex subunit L, Lipoamide dehydrogenase component of pyruvate dehydrogenase complex, Pyruvate dehydrogenase complex E3 component